apigenin-6,8-di-C-glycopyranoside
Homo sapiens, Comparative Toxicogenomics Database, MeSH C530449

Apigenin-6,8-di-C-glycopyranoside results in decreased expression of protein:
- AR, BCL2, CCNB1, CCND1, CDK4, FN1, PCNA, TERT (PMID 21803027)
- CDKN1A, MMP2 (PMID 30099686)
- CTNNB1 (PMID 29849451)

Apigenin-6,8-di-C-glycopyranoside results in increased expression of protein:
- BAX, CDH1, CDKN1A, TP53 (PMID 21803027)
- NOS2, PTGS2, TGFB1, VEGFA (PMID 32382552)
- CASP3 (PMID 29849451)
- IL10 (PMID 29567563)
- RAD50 (PMID 30099686)

Apigenin-6,8-di-C-glycopyranoside results in increased secretion of protein:
- IL1B, IL6, TNF (PMID 32382552)

Apigenin-6,8-di-C-glycopyranoside results in increased expression of mRNA:
- BAX, CASP3 (PMID 30496626)

Apigenin-6,8-di-C-glycopyranoside results in increased cleavage of protein:
- CASP3, PARP1 (PMID 21803027)

Apigenin-6,8-di-C-glycopyranoside results in decreased expression of protein modified form:
- GSK3B (PMID 29849451)
- RB1 (PMID 21803027)

Apigenin-6,8-di-C-glycopyranoside results in decreased phosphorylation of protein:
- AKT1 (PMID 21803027)

Apigenin-6,8-di-C-glycopyranoside results in decreased expression of mRNA:
- BCL2L1 (PMID 30496626)

Apigenin-6,8-di-C-glycopyranoside results in increased activity of protein:
- CASP3 (PMID 30099686)

Apigenin-6,8-di-C-glycopyranoside results in increased localization of protein:
- NFKB1 (PMID 29567563)

Interactions in context:
- apigenin-6,8-di-C-glycopyranoside inhibits the reaction [TGFB1 protein results in increased phosphorylation of AKT1 protein] (PMID 30609689)
- apigenin-6,8-di-C-glycopyranoside results in decreased expression of and results in decreased phosphorylation of AKT1 protein (PMID 30496626)
- Docetaxel promotes the reaction [apigenin-6,8-di-C-glycopyranoside results in decreased phosphorylation of AKT1 protein] (PMID 21803027)
- apigenin-6,8-di-C-glycopyranoside promotes the reaction [Docetaxel results in decreased expression of AR protein] (PMID 21803027)
- Docetaxel promotes the reaction [apigenin-6,8-di-C-glycopyranoside results in decreased expression of CCND1 protein] (PMID 21803027)
- apigenin-6,8-di-C-glycopyranoside inhibits the reaction [TGFB1 protein results in decreased expression of CDH1 protein] (PMID 30609689)
- apigenin-6,8-di-C-glycopyranoside inhibits the reaction [TGFB1 protein results in increased expression of CDH2 protein] (PMID 30609689)
- apigenin-6,8-di-C-glycopyranoside inhibits the reaction [TGFB1 protein results in decreased expression of CLDN1 protein] (PMID 30609689)
- apigenin-6,8-di-C-glycopyranoside results in decreased phosphorylation of and results in decreased activity of EGFR protein (PMID 21803027)
- apigenin-6,8-di-C-glycopyranoside inhibits the reaction [TNF protein results in increased expression of F10 protein] (PMID 26126169)
- apigenin-6,8-di-C-glycopyranoside inhibits the reaction [TNF protein results in increased expression of F2 protein] (PMID 26126169)
- Docetaxel promotes the reaction [apigenin-6,8-di-C-glycopyranoside results in decreased expression of FN1 protein] (PMID 21803027)
- apigenin-6,8-di-C-glycopyranoside inhibits the reaction [HMGB1 protein results in increased activity of MAPK1 protein] (PMID 26243020)
- apigenin-6,8-di-C-glycopyranoside inhibits the reaction [HMGB1 protein results in increased activity of MAPK3 protein] (PMID 26243020)
- apigenin-6,8-di-C-glycopyranoside inhibits the reaction [HMGB1 protein results in increased secretion of IL6 protein] (PMID 26243020)
- apigenin-6,8-di-C-glycopyranoside inhibits the reaction [HMGB1 protein results in increased secretion of TNF protein] (PMID 26243020)
- apigenin-6,8-di-C-glycopyranoside inhibits the reaction [Lipopolysaccharides results in increased secretion of HMGB1 protein] (PMID 26243020)
- apigenin-6,8-di-C-glycopyranoside inhibits the reaction [TGFBI protein results in increased expression of ICAM1 protein] (PMID 26084452)
- apigenin-6,8-di-C-glycopyranoside results in decreased phosphorylation of and results in decreased activity of IGF1R protein (PMID 21803027)
- Docetaxel promotes the reaction [apigenin-6,8-di-C-glycopyranoside results in decreased phosphorylation of and results in decreased activity of IGF1R protein] (PMID 21803027)
- apigenin-6,8-di-C-glycopyranoside inhibits the reaction [Lipopolysaccharides results in increased secretion of IL18 protein] (PMID 29567563)
- apigenin-6,8-di-C-glycopyranoside inhibits the reaction [Lipopolysaccharides results in increased secretion of IL1B protein] (PMID 29567563)
- apigenin-6,8-di-C-glycopyranoside promotes the reaction [Lipopolysaccharides results in increased expression of IL1RN protein] (PMID 29567563)
- apigenin-6,8-di-C-glycopyranoside inhibits the reaction [Polyphosphates results in increased secretion of IL6 protein] (PMID 26621502)
- apigenin-6,8-di-C-glycopyranoside inhibits the reaction [TGFBI protein results in increased secretion of IL6 protein] (PMID 26084452)
- apigenin-6,8-di-C-glycopyranoside inhibits the reaction [TGFBI protein results in increased activity of MAPK1 protein] (PMID 26084452)
- apigenin-6,8-di-C-glycopyranoside inhibits the reaction [TGFBI protein results in increased activity of MAPK3 protein] (PMID 26084452)
- apigenin-6,8-di-C-glycopyranoside inhibits the reaction [TGFB1 protein results in increased expression of MMP2 protein] (PMID 30609689)
- apigenin-6,8-di-C-glycopyranoside inhibits the reaction [TGFB1 protein results in increased phosphorylation of MTOR protein] (PMID 30609689)
- apigenin-6,8-di-C-glycopyranoside promotes the reaction [Lipopolysaccharides results in increased localization of NFKB1 protein] (PMID 29567563)
- apigenin-6,8-di-C-glycopyranoside inhibits the reaction [Lipopolysaccharides results in increased expression of NLRP3 protein] (PMID 29567563)
- Docetaxel promotes the reaction [apigenin-6,8-di-C-glycopyranoside results in increased cleavage of PARP1 protein] (PMID 21803027)
- Docetaxel promotes the reaction [apigenin-6,8-di-C-glycopyranoside results in decreased expression of PCNA protein] (PMID 21803027)
- apigenin-6,8-di-C-glycopyranoside affects the reaction [TNF protein affects the expression of PLAT mRNA] (PMID 26126169)
- Docetaxel promotes the reaction [apigenin-6,8-di-C-glycopyranoside results in decreased expression of RB1 protein modified form] (PMID 21803027)
- apigenin-6,8-di-C-glycopyranoside inhibits the reaction [Lipopolysaccharides results in increased localization of RELA protein] (PMID 29567563)
- apigenin-6,8-di-C-glycopyranoside inhibits the reaction [TGFBI protein results in increased activity of RELA protein] (PMID 26084452)
- apigenin-6,8-di-C-glycopyranoside inhibits the reaction [TGFB1 protein results in increased phosphorylation of RPS6KB1 protein] (PMID 30609689)
- apigenin-6,8-di-C-glycopyranoside results in decreased phosphorylation of and results in decreased activity of RPS6KB1 protein (PMID 21803027)
- apigenin-6,8-di-C-glycopyranoside inhibits the reaction [TGFBI protein results in increased expression of SELP protein] (PMID 26084452)
- apigenin-6,8-di-C-glycopyranoside affects the reaction [TNF protein affects the expression of SERPINE1 mRNA] (PMID 26126169)
- apigenin-6,8-di-C-glycopyranoside inhibits the reaction [TGFB1 protein results in increased phosphorylation of SMAD2 protein] (PMID 30609689)
- apigenin-6,8-di-C-glycopyranoside inhibits the reaction [TGFB1 protein results in increased phosphorylation of SMAD3 protein] (PMID 30609689)
- apigenin-6,8-di-C-glycopyranoside inhibits the reaction [TGFB1 protein results in increased expression of SNAI1 protein] (PMID 30609689)
- apigenin-6,8-di-C-glycopyranoside inhibits the reaction [TGFB1 protein results in increased expression of SNAI2 protein] (PMID 30609689)
- apigenin-6,8-di-C-glycopyranoside promotes the reaction [Lipopolysaccharides results in increased expression of TET2 protein] (PMID 29567563)
- apigenin-6,8-di-C-glycopyranoside inhibits the reaction [TGFB1 protein results in decreased expression of TJP1 protein] (PMID 30609689)
- apigenin-6,8-di-C-glycopyranoside inhibits the reaction [TGFB1 protein results in increased expression of VIM protein] (PMID 30609689)
- apigenin-6,8-di-C-glycopyranoside inhibits the reaction [Lipopolysaccharides results in increased secretion of TGFBI protein] (PMID 26084452)
- apigenin-6,8-di-C-glycopyranoside inhibits the reaction [TGFBI protein results in increased expression of VCAM1 protein] (PMID 26084452)
- apigenin-6,8-di-C-glycopyranoside inhibits the reaction [TGFBI protein results in increased secretion of TNF protein] (PMID 26084452)
- apigenin-6,8-di-C-glycopyranoside inhibits the reaction [Lipopolysaccharides results in increased secretion of TNF protein] (PMID 29567563)
- apigenin-6,8-di-C-glycopyranoside inhibits the reaction [Polyphosphates results in increased secretion of TNF protein] (PMID 26621502)

Effects on cell and tissue processes:
- apigenin-6,8-di-C-glycopyranoside results in increased activation of cysteine-type endopeptidase activity involved in apoptotic process, in PC-3 Cells (PMID 21803027)
- apigenin-6,8-di-C-glycopyranoside inhibits the reaction [Glucose results in increased cell adhesion], in Human Umbilical Vein Endothelial Cells, Monocytes (PMID 26766560)
- apigenin-6,8-di-C-glycopyranoside results in decreased cell migration, in PC-3 Cells (PMID 21803027)
- apigenin-6,8-di-C-glycopyranoside results in decreased cell migration, in Prostate, Cell Line, Tumor (PMID 21803027)
- apigenin-6,8-di-C-glycopyranoside affects cellular response to radiation, in Lung, Cell Line, Tumor (PMID 30099686)
- apigenin-6,8-di-C-glycopyranoside affects cellular response to UV-B, in Dermis, Fibroblasts (PMID 30502588)
- apigenin-6,8-di-C-glycopyranoside inhibits the reaction [HMGB1 protein results in increased leukocyte adhesion to vascular endothelial cell], in Human Umbilical Vein Endothelial Cells, Leukocytes (PMID 26243020)
- apigenin-6,8-di-C-glycopyranoside results in increased negative regulation of cell population proliferation, in PC-3 Cells (PMID 21803027)
- apigenin-6,8-di-C-glycopyranoside results in increased negative regulation of cell population proliferation, in Prostate, Cell Line, Tumor (PMID 21803027)
- apigenin-6,8-di-C-glycopyranoside results in increased negative regulation of mitotic cell cycle, in Colon, HT29 Cells (PMID 29849451)
- apigenin-6,8-di-C-glycopyranoside inhibits the reaction [F2 protein results in increased platelet aggregation], in Human Umbilical Vein Endothelial Cells, Blood Platelets (PMID 26126169)
- apigenin-6,8-di-C-glycopyranoside results in increased positive regulation of apoptotic process, in Colon, HT29 Cells (PMID 29849451)
- apigenin-6,8-di-C-glycopyranoside inhibits the reaction [TGFB1 protein results in increased positive regulation of cell migration], in Lung, A549 Cells (PMID 30609689)
- apigenin-6,8-di-C-glycopyranoside inhibits the reaction [TGFB1 protein results in increased positive regulation of cell migration], in Lung, Cell Line, Tumor (PMID 30609689)
- apigenin-6,8-di-C-glycopyranoside results in increased positive regulation of cell population proliferation, in Dermis, Fibroblasts (PMID 32382552)
- apigenin-6,8-di-C-glycopyranoside inhibits the reaction [TGFB1 protein results in increased positive regulation of epithelial to mesenchymal transition], in Lung, A549 Cells (PMID 30609689)
- apigenin-6,8-di-C-glycopyranoside inhibits the reaction [TGFB1 protein results in increased positive regulation of epithelial to mesenchymal transition], in Lung, Cell Line, Tumor (PMID 30609689)
- apigenin-6,8-di-C-glycopyranoside results in increased positive regulation of fibroblast migration, in Dermis, Fibroblasts (PMID 32382552)
- apigenin-6,8-di-C-glycopyranoside results in increased positive regulation of inflammatory response to wounding, in Dermis, Fibroblasts (PMID 32382552)
- apigenin-6,8-di-C-glycopyranoside inhibits the reaction [Polyphosphates results in increased positive regulation of leukocyte adhesion to vascular endothelial cell], in Human Umbilical Vein Endothelial Cells, Leukocytes (PMID 26621502)
- apigenin-6,8-di-C-glycopyranoside inhibits the reaction [HMGB1 protein results in increased positive regulation of leukocyte migration], in Human Umbilical Vein Endothelial Cells, Leukocytes (PMID 26243020)
- apigenin-6,8-di-C-glycopyranoside inhibits the reaction [Glucose results in increased positive regulation of NIK/NF-kappaB signaling], in Human Umbilical Vein Endothelial Cells (PMID 26766560)
- apigenin-6,8-di-C-glycopyranoside inhibits the reaction [HMGB1 protein results in increased positive regulation of NIK/NF-kappaB signaling], in Human Umbilical Vein Endothelial Cells (PMID 26243020)
- apigenin-6,8-di-C-glycopyranoside inhibits the reaction [Polyphosphates results in increased positive regulation of NIK/NF-kappaB signaling], in Human Umbilical Vein Endothelial Cells (PMID 26621502)
- apigenin-6,8-di-C-glycopyranoside results in increased positive regulation of wound healing, in Dermis, Fibroblasts (PMID 32382552)
- apigenin-6,8-di-C-glycopyranoside inhibits the reaction [[Glucose results in increased reactive oxygen species biosynthetic process] which results in increased abundance of Reactive Oxygen Species], in Human Umbilical Vein Endothelial Cells (PMID 26766560)
- apigenin-6,8-di-C-glycopyranoside inhibits the reaction [Glucose results in increased regulation of vascular permeability], in Human Umbilical Vein Endothelial Cells (PMID 26766560)
- apigenin-6,8-di-C-glycopyranoside inhibits the reaction [TGFBI protein results in increased regulation of vascular permeability], in Human Umbilical Vein Endothelial Cells (PMID 26084452)
